Reaction: PMF (MNXM01) [side 1] + Psicopyranose (MNXM1372105) [side 1] = PMF (MNXM01) [side 2] + Psicopyranose (MNXM1372105) [side 2]
Mass and charge balanced. Transport between compartments.

The same reaction in each source database:
- ModelSEED: H+ [outside] + D-Psicose [outside] = H+ [inside] + D-Psicose [inside]

Names: TRANS-RXNAVI-26524.ce.brachyexp.PSICOSE_PSICOSE; D-Psicose transport in via proton symport

Source identifiers: ModelSEED rxn05697
MetaNetX MNXR134987
